Curated chemical-gene interactions, Comparative Toxicogenomics Database
Organism: Homo sapiens

The compound results in decreased expression of mRNA:
- LMTK1, AOC3, ATP12A, ATP1A2, ATP1B1, ATP1B4, ATP2B1, ATP5MC3, ATP5PB, ATP5PD, ATP5PF, ATP6AP1, ATP6V0B, ATP7B, BMX, CACNA1S, CACNB1, CACNB3, CD36, CDK16, CDK17, CDK8, COL1A1, COL4A2, COL4A6, COL5A1, CSK, CSNK2A2, DGKG, DGKQ, FRS2, IGFALS, JAK3, KCNE3, KCNE5, KCNF1, KCNQ4, MAP3K4, MAP4K4, MAP4K5, MMP1, MMP13, MST1R, NHERF2, P4HB, PECAM1, PFKP, PRKACG, PRKCB, PTK2B, PTK6, SCAMP3, SLC10A1, SLC14A2, SLC17A1, SLC1A1, SLC1A3, SLC1A4, SLC1A5, SLC25A5, SLC30A4, SLC31A1, SLC6A1, SLC6A6, SLC6A9, SMARCD1, STK17A, TIMP1, TMEFF1, VEGFC (PMID 19000753)

The compound results in increased expression of mRNA:
- ABL1, ATP2B2, ATP2B3, ATP6V0C, CACNA1F, CACNA2D2, CACNG2, CAMKK2, CDK18, CDK6, CEACAM8, COL19A1, COL6A1, EMILIN1, EPHB1, EPHB2, FGF17, GADD45G, ICAM2, ICAM3, IGFBP3, IGFBP5, IGFBP7, ILK, KCNG2, KCNH4, LTA, MAP2K6, MAP3K2, MEGF8, MFAP2, MKNK1, MMP14, PAFAH1B3, PDGFB, PF4V1, PIK3R3, PLOD3, PRKCI, PRKCQ, PRKG2, PTK2, SLC12A3, SLC12A4, SLC12A7, SLC16A5, SLC22A7, SLC2A2, SLC2A4, SLC3A2, SLC7A1, STK24, STK4, TAP2, TNNI3K, TYRO3, VDAC2 (PMID 19000753)
- CYP1A1, HBEGF, MMP1 (PMID 18684396)
- DDIT3, IL6 (PMID 22155782)
- CXCL8 (PMID 10688536)
- HMOX1 (PMID 21626191)
- MUC5AC (PMID 10637131)
- TNF (PMID 9344885)

The compound results in increased expression of protein:
- CSF2, CXCL2, CXCL8, IL6, MMP1 (PMID 18684396)
- GLB1 (PMID 26773838)
- HMOX1 (PMID 21626191)
- TNF (PMID 9344885)

The compound results in increased activity of protein:
- MYB, NEDD9, USF1 (PMID 19000753)
- TRPM8, TRPV1 (PMID 22155782)

The compound results in increased expression of protein modified form:
- CASP3, PARP1 (PMID 26773838)

The compound results in increased secretion of protein:
- CXCL8 (PMID 10688536)
- IL1B (PMID 38000727)

The compound affects the localization of protein:
- NFE2L2 (PMID 21626191)

The compound affects the activity of protein:
- TRPA1 (PMID 22155782)

Interactions in context:
- Simvastatin inhibits the reaction [the compound results in increased expression of CASP3 protein modified form] (PMID 26773838)
- 1,3-dimethylthiourea inhibits the reaction [the compound results in increased expression of CXCL8 mRNA] (PMID 9344885)
- Deferoxamine inhibits the reaction [the compound results in increased expression of CXCL8 mRNA] (PMID 10688536)
- Deferoxamine inhibits the reaction [the compound results in increased expression of CXCL8 protein] (PMID 9344885)
- Dimethyl Sulfoxide inhibits the reaction [the compound results in increased secretion of CXCL8 protein] (PMID 10688536)
- tetramethylthiourea inhibits the reaction [the compound results in increased secretion of CXCL8 protein] (PMID 10688536)
- the compound inhibits the reaction [IL1B protein results in increased expression of DEFB4 protein] (PMID 16641320)
- Simvastatin inhibits the reaction [the compound results in increased expression of GLB1 protein] (PMID 26773838)
- GSTT1 polymorphism affects the susceptibility to the compound (PMID 21334974)
- Acetylcysteine inhibits the reaction [the compound results in increased expression of HMOX1 protein] (PMID 21626191)
- Deferoxamine inhibits the reaction [the compound results in increased expression of HMOX1 protein] (PMID 21626191)
- 1,3-dimethylthiourea inhibits the reaction [the compound results in increased expression of IL6 mRNA] (PMID 9344885)
- Acetylcysteine inhibits the reaction [the compound results in increased expression of IL6 mRNA] (PMID 9651185)
- Deferoxamine inhibits the reaction [the compound results in increased expression of IL6 mRNA] (PMID 9651185)
- Deferoxamine inhibits the reaction [the compound results in increased expression of IL6 protein] (PMID 9344885)
- MTHFR polymorphism affects the susceptibility to the compound (PMID 21334974)
- Simvastatin inhibits the reaction [the compound results in increased expression of PARP1 protein modified form] (PMID 26773838)
- the compound inhibits the reaction [Progesterone results in increased activity of PGR protein] (PMID 16198674)
- the compound binds to and results in increased activity of TRPA1 protein (PMID 21591660)
- TRPA1 protein polymorphism affects the susceptibility to the compound (PMID 26039217)

Effects on cell and tissue processes:
- [GSTT1 polymorphism affects the susceptibility to the compound] which affects cellular response to DNA damage stimulus, in Lymphocytes (PMID 21334974)
- [MTHFR polymorphism affects the susceptibility to the compound] which affects cellular response to DNA damage stimulus, in Lymphocytes (PMID 21334974)
- [the compound affects glutathione metabolic process] which results in increased abundance of Glutathione, in Bronchi, Epithelial Cells, Cell Line, Transformed (PMID 21626191)
- benzyloxycarbonyl-leucyl-glutamyl-histidyl-aspartic acid fluoromethyl ketone inhibits the reaction [the compound results in increased positive regulation of apoptotic process], in A549 Cells (PMID 26039747)
- the compound results in increased positive regulation of apoptotic process, in Neural Stem Cells, Cell Line, Tumor (PMID 26773838)
- the compound results in increased positive regulation of apoptotic process, in A549 Cells (PMID 26039747)
- Simvastatin inhibits the reaction [the compound results in increased positive regulation of apoptotic process], in Neural Stem Cells, Cell Line, Tumor (PMID 26773838)
- the compound results in increased positive regulation of cellular senescence, in Neural Stem Cells, Cell Line, Tumor (PMID 26773838)
- Simvastatin inhibits the reaction [the compound results in increased positive regulation of cellular senescence], in Neural Stem Cells, Cell Line, Tumor (PMID 26773838)
- the compound results in increased positive regulation of protein import into nucleus, in Neural Stem Cells, Cell Line, Tumor (PMID 26773838)
- [the compound results in increased positive regulation of protein import into nucleus] which affects the localization of NFE2L2 protein, in Neural Stem Cells, Cell Line, Tumor (PMID 26773838)
- Simvastatin promotes the reaction [the compound results in increased positive regulation of protein import into nucleus], in Neural Stem Cells, Cell Line, Tumor (PMID 26773838)
- Simvastatin promotes the reaction [[the compound results in increased positive regulation of protein import into nucleus] which affects the localization of NFE2L2 protein], in Neural Stem Cells, Cell Line, Tumor (PMID 26773838)
- the compound results in increased positive regulation of superoxide anion generation, in Neural Stem Cells, Cell Line, Tumor (PMID 26773838)
- Simvastatin inhibits the reaction [the compound results in increased positive regulation of superoxide anion generation], in Neural Stem Cells, Cell Line, Tumor (PMID 26773838)
- [MTHFR polymorphism affects the susceptibility to the compound] which affects reactive oxygen species biosynthetic process, in Lymphocytes (PMID 21334974)
- Acetylcysteine inhibits the reaction [[the compound affects reactive oxygen species metabolic process] which results in increased abundance of Reactive Oxygen Species], in Bronchi, Epithelial Cells, Cell Line, Transformed (PMID 21626191)
- [the compound affects reactive oxygen species metabolic process] which results in increased abundance of Reactive Oxygen Species, in Bronchi, Epithelial Cells, Cell Line, Transformed (PMID 21626191)
- Deferoxamine inhibits the reaction [[the compound affects reactive oxygen species metabolic process] which results in increased abundance of Reactive Oxygen Species], in Bronchi, Epithelial Cells, Cell Line, Transformed (PMID 21626191)

Compound: Coal Ash (MeSH D060729)
